A compound

Properties:
  Formula: C35H28O22
  Exact mass: 800.1072
  Mol weight: 800.58

Classification:
  Phytochemical compounds > Others > Tannins and galloyl derivatives > Ellagitannins

Name of this compound: 3,5-Di-O-galloyl-4-O-digalloylquinic acid
KEGG compound C10220

Cross-references:
  CAS: 123134-19-0
  PubChem: 12406
  KNApSAcK: C00002916
  NIKKAJI: J2.771.888D
